Ortholog: deoxynogalonate / 12-deoxyaklanonic acid monooxygenase
KEGG ortholog K15941
Symbol: snoaB, dnrG, aknX
EC: 1.13.12.22, 1.13.12.-

Reactions catalysed:
  12-Deoxyaklanonic acid + Oxygen <=> Aklanonate + H2O (R06679)
  Deoxynogalonate + Oxygen <=> Nogalonate + H2O (R09327)

Pathways:
  Biosynthesis of type II polyketide products (map01057)
  Metabolic pathways (map01100)
  Biosynthesis of secondary metabolites (map01110)

Modules:
  Nogalavinone/aklavinone biosynthesis, deoxynogalonate/deoxyaklanonate => nogalavinone/aklavinone (M00781)

Functional classification:
  KEGG Orthology (KO) > Brite Hierarchies > Protein families: metabolism > Polyketide biosynthesis proteins
  Enzymes > 1. Oxidoreductases > 1.13  Acting on single donors with incorporation of molecular oxygen (oxygenases) > 1.13.12  With incorporation of one atom of oxygen (internal monooxygenases or internal mixed-function oxidases) > 1.13.12.22  deoxynogalonate monooxygenase
  Enzymes > 1. Oxidoreductases > 1.13  Acting on single donors with incorporation of molecular oxygen (oxygenases) > 1.13.12  With incorporation of one atom of oxygen (internal monooxygenases or internal mixed-function oxidases) > 1.13.12.-
  Polyketide biosynthesis proteins > Polyketide tailoring proteins > Oxygenase

Cross-references:
  RN: R06679 R09327

References:
  Ylihonko K et al. A gene cluster involved in nogalamycin biosynthesis from Streptomyces nogalater: sequence analysis and complementation of early-block mutations in the anthracycline pathway. Mol Gen Genet 251:113-20 (1996) PMID:8668120
  Grocholski T et al. Crystal structure of the cofactor-independent monooxygenase SnoaB from Streptomyces nogalater: implications for the reaction mechanism. Biochemistry 49:934-44 (2010) doi:10.1021/bi901985b
  Chung JY et al. Expression, purification, and characterization of AknX anthrone oxygenase, which is involved in aklavinone biosynthesis in Streptomyces galilaeus. J Bacteriol 184:6115-22 (2002) doi:10.1128/JB.184.22.6115-6122.2002
